# (Gal)6 (Glc)1 (GlcNAc)6 (Man)3
KEGG glycan G06097

Properties:
Mass: 2858.6
Composition: (Gal)6 (Glc)1 (GlcNAc)6 (Man)3

Cross-references:
CCSD
GlyTouCan: G53569UP
JCGGDB: JCGG-STR012170
